Pathway: L-proline biosynthesis
Organism: Shewanella woodyi (strain ATCC 51908 / MS32)

Class: Amino-acid biosynthesis

Sub-pathway: L-glutamate 5-semialdehyde from L-glutamate
Step 1 of 2: Glutamate 5-kinase, gene proB (Swoo_3599), UniProt B1KD28, EC 2.7.2.11
  L-glutamate + ATP = L-glutamyl 5-phosphate + ADP [RHEA:14877]
  Location: Cytoplasm
  Function: Catalyzes the transfer of a phosphate group to glutamate to form L-glutamate 5-phosphate.
  Evidence for the pathway: by sequence model
Step 2 of 2: Gamma-glutamyl phosphate reductase, gene proA (Swoo_3598), UniProt B1KD27, EC 1.2.1.41
  L-glutamate 5-semialdehyde + phosphate + NADP(+) = L-glutamyl 5-phosphate + NADPH + H(+) [RHEA:19541]
  Location: Cytoplasm
  Function: Catalyzes the NADPH-dependent reduction of L-glutamate 5-phosphate into L-glutamate 5-semialdehyde and phosphate. The product spontaneously undergoes cyclization to form 1-pyrroline-5-carboxylate.
  Evidence for the pathway: by sequence model
